Signaling pathways possibly involved in the interplay between cell death and cytoprotection processes in yeast cells in response to acetic acid stress
Yeast as a Tool to Study Signaling Pathways in Mitochondrial Stress Response and Cytoprotection. Maša Ždralević, et al. ScientificWorldJournal. 2012;2012:912147. PMC3289858, F2

Signaling pathways possibly involved in the interplay between cell death and cytoprotection processes in yeast cells in response to acetic acid stress. Acetic acid causes intracellular acidification, mitochondrial dysfunction, and cell death. TOR pathway is involved in the signaling of AA-PCD; rapamycin inhibition of TOR can trigger autophagy and RTG target gene expression. Dotted lines indicate the hypothetical signaling pathways in AA-PCD regulation in response to mitochondrial dysfunction, on the basis of indirect experimental evidence (see text for details). Intracellular acidification stimulates RAS-cAMP signaling pathway, causing mitochondrial dysfunction, which may lead to AA-PCD or activate retrograde response inducing AA-PCD resistance. RAS pathway negatively regulates Mks1p, a negative regulator of RTG pathway. Positive and negative regulators of RTG pathway are shown in blue and red, respectively. TOR signaling is found at the crossroad of RTG, AA-PCD, and autophagy pathways.
